Curated chemical-gene interactions, Comparative Toxicogenomics Database
Organism: Xenopus laevis

The compound results in increased expression of mRNA:
- PRDM12.L (PMID 37033708)

The compound results in increased expression of protein:
- PRDM12.L (PMID 37033708)

Compound: Malathion (MeSH D008294)
